Reaction: 2-methyl-6-phytyl-1,4-benzene-1,4-diol + NADP(+) = delta-tocopherol + NADPH
Not balanced or not checked.
Compounds:
- 2-methyl-6-phytyl-1,4-benzene-1,4-diol (MNXM1369058; chebi:75920), C27H46O2, charge 0, SMILES CC1=C(O)C(C/C=C(\C)CCC[C@H](C)CCC[C@H](C)CCCC(C)C)=CC(O)=C1
- NADP(+) (MNXM5; chebi:58349), C21H25N7O17P3, charge -3, SMILES NC(=O)C1=CC=C[N+]([C@@H]2O[C@H](COP(=O)([O-])OP(=O)([O-])OC[C@H]3O[C@@H](N4C=NC5=C4N=CN=C5N)[C@H](OP(=O)([O-])[O-])[C@@H]3O)[C@@H](O)[C@H]2O)=C1
- delta-tocopherol (MNXM5121; chebi:47772), C27H46O2, charge 0, SMILES CC1=C2O[C@](C)(CCC[C@H](C)CCC[C@H](C)CCCC(C)C)CCC2=CC(O)=C1
- NADPH (MNXM738702; chebi:57783), C21H26N7O17P3, charge -4, SMILES NC(=O)C1=CN([C@@H]2O[C@H](COP(=O)([O-])OP(=O)([O-])OC[C@H]3O[C@@H](N4C=NC5=C4N=CN=C5N)[C@H](OP(=O)([O-])[O-])[C@@H]3O)[C@@H](O)[C@H]2O)C=CC1

The same reaction in each source database:
- ModelSEED: NADPH + delta-Tocopherol = NADP + H+ + 2-Methyl-6-phytylquinol

Names: quinone reductase; DT-diaphorase; NAD(P)H dehydrogenase; NAD(P)H dehydrogenase (quinone); NAD(P)H menadione reductase; NAD(P)H-quinone dehydrogenase; NAD(P)H-quinone oxidoreductase; NAD(P)H2 dehydrogenase (quinone); NAD(P)H: (quinone-acceptor)oxidoreductase; NAD(P)H: menadione oxidoreductase; NAD(P)H:(quinone-acceptor) oxidoreductase; NAD(P)H:quinone oxidoreductase; NADH-menadione reductase; NQO1; NQOR-RXN.c.metaexp.DELTA-TOCOPHEROL_MPBQ_NADP_NADPH; QR1; dehydrogenase, reduced nicotinamide adenine dinucleotide (phosphate, quinone); diaphorase; flavoprotein NAD(P)H-quinone reductase; menadione oxidoreductase; menadione reductase; naphthoquinone reductase; p-benzoquinone reductase; phylloquinone reductase; reduced NAD(P)H dehydrogenase; reduced nicotinamide-adenine dinucleotide (phosphate) dehydrogenase; viologen accepting pyridine nucleotide oxidoreductase; vitamin K reductase; vitamin-K reductase; NQOR-RXN.d.metaexp.DELTA-TOCOPHEROL_MPBQ_NADP_NADPH
EC numbers: 1.6.5.2 (NAD(P)H dehydrogenase (quinone))
Source identifiers: ModelSEED rxn36844, ModelSEED rxn36926
MetaNetX MNXR182082
